RbsR regulon
Pseudomonas entomophila L48, RegPrecise 3

Biological process: Ribose utilization
Effector: Ribose
Regulator family: LacI
Regulator locus tag: PSEEN1955
Regulog: RbsR - Pseudomonadaceae
Regulator type: Transcription factor
Regulation mode: repressor
Size: 7 genes in 1 operons
Method: comparative genomics reconstruction; positions are relative to the first gene's start codon

Regulated operons:
- rbsB-rbsA-rbsC-rbsR-rbsK-rbsD-uriH. Site: CACCGCAAACGTTTGCGATC at -52 (score 6.6). Genes: rbsB (PSEEN1952): Ribose ABC transport system, periplasmic ribose-binding protein RbsB (TC 3.A.1.2.1); rbsA (PSEEN1953): Ribose ABC transport system, ATP-binding protein RbsA (TC 3.A.1.2.1); rbsC (PSEEN1954): Ribose ABC transport system, permease protein RbsC (TC 3.A.1.2.1); rbsR (PSEEN1955): Transcriptional repressor of ribose utilization, LacI family; rbsK (PSEEN1956): Ribokinase (EC 2.7.1.15); rbsD (PSEEN1957): D-ribose pyranase (D-ribose mutarotase) (EC 5.5.1.n1); uriH (PSEEN1958): Inosine-uridine preferring nucleoside hydrolase (EC 3.2.2.1).
